LacI regulon
Citrobacter koseri ATCC BAA-895, RegPrecise 3

Biological process: Lactose utilization
Effector: Allolactose
Regulator family: LacI
Regulator locus tag: CKO_02824
Regulog: LacI - Enterobacteriales
Regulator type: Transcription factor
Regulation mode: repressor
Size: 1 genes in 1 operons
Method: comparative genomics reconstruction; positions are relative to the first gene's start codon

Regulated operons:
- lacZ. Site: AATTGTGAGCGAATAACAAAC at -38 (score 7). Genes: lacZ (CKO_02825): Beta-galactosidase (EC 3.2.1.23).
